Pathway figure: Graphical abstract of the mechanism
Paper: Sja-Let-7 Attenuates Carbon Tetrachloride-Induced Liver Fibrosis in a Mouse Model via Col1α2. Haoran Zhong, et al. Biology (Basel). 2023 Dec;12(12). PMC10740823, F9
Candidate Homo sapiens genes, from OCR of the figure and alias matching: SMAD7, SMAD2, SMAD3, SMAD4, COL1A2

Caption: Graphical abstract of the mechanism. Sja-let-7 suppress the CCL4-induced LF via Col1α2 and TGF-β/Smad signaling pathway. This figure was created by Biorender.com
